Ortholog: O-methyltransferase
KEGG ortholog K15959
Symbol: mtmMI
EC: 2.1.1.-

## Reactions catalysed
* 4-Demethylpremithramycinone + S-Adenosyl-L-methionine <=> Premithramycinone + S-Adenosyl-L-homocysteine (R06715)

## Pathways
* Biosynthesis of type II polyketide products (map01057)
* Metabolic pathways (map01100)
* Biosynthesis of secondary metabolites (map01110)

## Modules
* Mithramycin biosynthesis, 4-demethylpremithramycinone => mithramycin (M00782)

## Functional classification
* KEGG Orthology (KO) > Brite Hierarchies > Protein families: metabolism > Polyketide biosynthesis proteins
* Polyketide biosynthesis proteins > Polyketide tailoring proteins > Methylase

## References
* Lozano MJ et al. Characterization of two polyketide methyltransferases involved in the biosynthesis of the antitumor drug mithramycin by Streptomyces argillaceus. J Biol Chem 275:3065-74 (2000) doi:10.1074/jbc.275.5.3065
